kenpaullone
Rattus norvegicus, Comparative Toxicogenomics Database, MeSH C119620

Kenpaullone results in decreased expression of mRNA:
- Adm, Ccng2, Cited2, Ddit4, Dusp1, Errfi1, Exo1, Fzd8, Gadd45b, Giot1, Klf6, Mex3b, Pfkfb3, Pnrc1, Ppp1r3b, Ptger4, Rgs4, Sox18, Spry1, Tnf (PMID 17993264)

Kenpaullone results in increased expression of mRNA:
- Fos, Fosb, Isl2, Lif, Nr4a1, Ptgs2 (PMID 17993264)

Kenpaullone results in decreased phosphorylation of protein:
- Gsk3a, Gsk3b (PMID 17993264)

Kenpaullone results in increased expression of protein:
- Junb (PMID 17993264)

Interactions in context:
- kenpaullone promotes the reaction [Phenylephrine results in increased expression of NPPA mRNA] (PMID 25341891)

Effects on cell and tissue processes:
- kenpaullone inhibits the reaction [Cyclosporine results in increased apoptotic process], in Cerebellar Cortex, Neurons, Cells, Cultured (PMID 17166486)
- kenpaullone inhibits the reaction [Tacrolimus results in increased apoptotic process], in Cerebellar Cortex, Neurons, Cells, Cultured (PMID 17166486)
- kenpaullone promotes the reaction [Phenylephrine affects regulation of cell size], in Myocytes, Cardiac, Cells, Cultured (PMID 25341891)
- kenpaullone promotes the reaction [Phenylephrine affects regulation of nucleus size], in Myocytes, Cardiac, Cells, Cultured (PMID 25341891)
